Pathway figure: Possible signaling pathways utilized by SARS-CoV-2 for cellular hijacking
Paper: Mutational analysis of structural proteins of SARS-CoV-2. Shweta Jakhmola, et al. Heliyon. 2021 Mar 20 ;7(3):e06572. PMC7980187, F9
Automatic matches of the figure's words to Homo sapiens gene names (unchecked): ACE2, SRC, LCK, HCK, ITK, RAC1, PI3, IRF3, RHO, CAT, GRB2

Caption: Possible signaling pathways utilized by SARS-CoV-2 for cellular hijacking. a) SARS-CoV-2 may bind to the angiotensin-converting enzyme-2 (ACE-2) receptor and enter the cell through CME mediated pathway. b) Caveolae/raft dependent endocytosis: SARS-CoV-2 may function by attaching to the higher cholesterol regions of the cell membrane. It may facilitate invagination of the cell membrane, and viral complex. c) SARS-CoV-2 may also bind to the integrin through the RGD tripeptide domain and activate the downstream signaling complexes. The activated complex may thus influence the RAS-related C3 botulinum toxin substrate-1 (RAC-1), Mitogen-activated protein kinase kinase (MEK), and interferon regulatory transcription factor (IRF3). d) SARS-CoV-2 may also bind to ACE-2 receptors and activate the downstream Gα subunit of ACE-2 receptors and transcription factor NF-κB leading to transcription of various inflammatory genes.
